Type: small molecule
Organism: Homo sapiens

Curated causal relations that act on it:
1. Nucleolar ribonuclease P complex (complex: RPP25, RPP40, POP7, RPP14, POP4, RPP38, RPP30, RPP21, POP1, POP5) up-regulates the quantity of [this small molecule] by chemical modification.
  Evidence (PMID 30454648; Homo sapiens): Ribonuclease (RNase) P is a ubiquitous ribozyme that cleaves the 5' leader from precursor tRNAs. Here, we report cryo-electron microscopy structures of the human nuclear RNase P alone and in complex with tRNAVal. Human RNase P is a large ribonucleoprotein complex that contains 10 protein components and one catalytic RNA.
2. RNA Polymerase III (complex: POLR3A, POLR1C, POLR3G, CRCP, POLR3D, POLR1D, POLR2E, POLR2H, POLR2K, POLR2F, POLR2L, POLR3C, POLR3F, POLR3E, POLR3B, POLR3K, POLR3H) up-regulates the quantity of [this small molecule] by chemical modification.
  Evidence (PMID 27911719; Homo sapiens): RNAPIII is specialized for transcription of short, abundant nonprotein-coding RNA transcripts. In addition to all tRNAs, RNAPIII transcribes the 5S rRNA and other essential RNAs, including the U6 small nuclear RNA (snRNA), the snR52 small nucleolar RNA and the RNA components of the signal recognition particle (SRP1) and RNase P (RPR1)
3. Multiaminoacyl-tRNA synthetase (complex: EEF1E1, EPRS1, DARS1, IARS1, QARS1, RARS1, MARS1, AIMP1, AIMP2, KARS1, LARS1) down-regulates the quantity of [this small molecule] by chemical modification.
  Evidence (PMID 28271488; Homo sapiens): Aminoacyl-tRNA synthetases (AARSs) are essential enzymes that specifically aminoacylate one tRNA molecule by the cognate amino acid. In mammals, nine synthetases, those specific for amino acids Arg, Asp, Gln, Glu, Ile, Leu, Lys, Met and Pro, associate into a multi-aminoacyl-tRNA synthetase complex, an association which is believed to play a key role in the cellular organization of translation, but also in the regulation of the translational and nontranslational functions of these enzymes.

Regulated entity: tRNA(Ile)
Identifier: CHEBI:29174